Organism: Homo sapiens
Source: CancerGeneCensus, tumour types somatic

Members (2):
FHIT, WIF1

Category: pleomorphic salivary gland adenoma